6-Fluorocyclohexadiene-cis,cis-1,2-diol-1-carboxylate (cpd15185) in ModelSEED biochemistry

formula C7H6FO4, charge -1, mass 173.0; SMILES O=C([O-])[C@@]1(O)C(F)=CC=C[C@@H]1O; InChIKey MRJAXZUNYLKGBV-CAHLUQPWSA-M

KEGG C16481

Formed in:
- NADH + O2 + H+ + 2-Fluorobenzoate => NAD + 6-Fluorocyclohexadiene-cis,cis-1,2-diol-1-carboxylate (rxn07890, EC 1.14.12.10)
- 3-Fluorocatechol => 6-Fluorocyclohexadiene-cis,cis-1,2-diol-1-carboxylate (rxn07911, EC 1.3.1.-)
Consumed in:
- 6-Fluorocyclohexadiene-cis,cis-1,2-diol-1-carboxylate => ADP + 3-Fluorocatechol (rxn31728, EC 1.3.1.-)